Transcriptional Regulation by VENTX

Organism: Homo sapiens
Source: Reactome R-HSA-8853884

Part of: Generic Transcription Pathway

The VENTX (also known as VENT homeobox or VENTX2) gene is a member of the homeobox family of transcription factors. The ortholog of VENTX was first described in Xenopus where it participates in BMP and Nanog signaling pathways and controls dorsoventral mesoderm patterning (Onichtchouk et al. 1996, Scerbo et al. 2012). The zebrafish ortholog of VENTX is also involved in dorsoventral patterning in the early embryo (Imai et al. 2001). Rodents lack the VENTX ortholog (Zhong and Holland 2011). VENTX is expressed in human blood cells (Moretti et al. 2001) and appears to play an important role in hematopoiesis. The role of VENTX in hematopoiesis was first suggested based on its role in mesoderm patterning in Xenopus and zebrafish (Davidson and Zon 2000). VENTX promotes cell cycle arrest and differentiation of hematopoietic stem cells and/or progenitor cells (Wu, Gao, Ke, Giese and Zhu 2011, Wu et al. 2014). Ventx suppression leads to expansion of hematopoietic stem cells and multi-progenitor cells (Gao et, J. Biol.Chem, 2012). VENTX induces transcription of cell cycle inhibitors TP53 (p53) and p16INK4A and activates tumor suppressor pathways regulated by TP53 and p16INK4A (Wu, Gao, Ke, Hager et al. 2011), as well as macrophage colony stimulating factor receptor (CSF1R) (Wu, Gao, Ke, Giese and Zhu 2011) and inhibits transcription of cyclin D1 (CCND1) (Gao et al. 2010) and Interleukin-6 (IL6) (Wu et al. 2014). Chromatin immunoprecipitation showed that EGR3 transcription factor directly binds to the promoter of IL6 and IL8 genes (Baron VT et al, BJC 2015). While VENTX expression may suppress lymphocytic leukemia (Gao et al. 2010), high levels of VENTX have been reported in acute myeloid leukemia cells, with a positive effect on their proliferation (Rawat et al. 2010). Another homeobox transcription factor that regulates differentiation of hematopoietic stemm cells is DLX4 (Bon et al. 2015). Studies on colon cancer showed that VentX regulates tumor associated macrophages and reverts immune suppression in tumor microenvironment (Le et al. 2018). MEK1 is required for Xenopus Ventx2 asymmetric distribution during blastula cell division. Ventx2 inhibition by MEK1 is required for embryonic cell commitment (Scerbo et al, eLife, 2017). VENTX induces TP53-independent apoptosis in cancer cells (Gao H, Oncotarget, 2016). During Xenopus embryonic development, VENTX ortholog regulates transcription of the sox3 gene (Rogers et al. 2007) as well as the early neuronal gene zic3 (Umair et al. 2018).
References, PMID: 8898218, 21325273, 26208636, 21670496, 20833819, 22606298, 18031719, 24706756, 11549314, 21679462, 30590909, 20028861, 10948449, 28654420, 27175592, 11493559, 29872044, 25633035

Steps, following the curated links (steps without a link are placed after those that make their inputs):

Step 1. VENTX binds the CDKN2A gene
VENTX binds to the CDKN2A promoter that regulates the expression of the p16-INK4A cyclin-dependent kinase inhibitor. Binding of VENTX to an alternative CDKN2A promoter, which regulates the expression of p14-ARF, has not been examined (Wu et al. 2011). CDKN2A locus encodes tumor suppressor genes p16INK4A and p14ARF (p19ARF in mouse). p16INK4A and p14ARF are expressed from different promoters and translated in different reading frames. They use different exon 1 (exon 1-alpha in p16INK4A and exon 1-beta in p14ARF) but share exons 2 and 3. Therefore, while their mRNAs are homologous, they share no similarity at the amino acid sequence level and perform distinct functions in the cell (Quelle et al. 1995).
Equation: CDKN2A gene + VENTX → VENTX:CDKN2A Gene
Takes place in: nucleoplasm
Where:
  VENTX:CDKN2A Gene = complex of CDKN2A gene, VENTX
References, PMID: 21325273, 8521522
Followed by: step 2

Step 2. VENTX stimulates p16-INK4A transcription
Binding of VENTX to the p16-INK4A-specific CDKN2A promoter stimulates p16-INK4A expression. p16-INK4A acts as an inhibitor of cyclin-dependent kinases CDK4 and CDK6 and prevents CDK4/6-mediated inactivation of the RB1 tumor suppressor. Up-regulation of p16-INK4A contributes to VENTX-mediated cell cycle arrest (Wu et al. 2011). VENTX-mediated cell cycle arrest is implicated as an important step in differentiation of human hematopoietic cells (Gao et al. 2012).
Equation: CDKN2A gene [nucleoplasm] → p16INK4A mRNA (CDKN2A) [cytosol]
Activated by: VENTX:CDKN2A Gene [nucleoplasm]
References, PMID: 21325273, 22791709
Followed by: step 13

Step 3. VENTX binds the IL6 gene promoter
VENTX binds to the NFKB (NF-kappa B) site in the promoter of the Interleukin-6 (IL6) gene, competing with binding of the NFKB complex to the IL6 promoter (Wu et al. 2014).
Equation: IL6 gene + VENTX → VENTX:IL6 Gene
Takes place in: nucleoplasm
Where:
  VENTX:IL6 Gene = complex of IL6 gene, VENTX
References, PMID: 24706756
Followed by: step 5

Step 4. Activated CEBPB and NFKB complex bind IL6 promoter
RSK6A1/2/3-mediated phosphorylation of CEBPB downstream of activated RAS stimulates CEBPB homodimerization and DNA binding (Lee, Shuman et al. 2010) and, specifically, RAS-induced CEBPB activation stimulates CEBPB binding to the IL6 promoter (Kuilman et al. 2008; Lee, Shuman et al. 2010). RAS-activated CEBPB is able to recruit additional transcription activators, such as EP300, to the IL6 promoter (Lee, Miller et al. 2010). NFκB transcription complex, activated by interleukin-1-alpha (IL1A) signaling (Jimi et al. 1996, Hartupee et al. 2008, Orjalo et al. 2009), also binds the promoter of the IL6 gene (Shimizu et al. 1990, Libermann and Baltimore 1990) and cooperates with CEBPB in the activation of IL6 transcription (Matsusaka et al. 1993).
Equation: IL6 gene + p-T235,S321-CEBPB homodimer + NF-kB complex → p-T235,S321-CEBPB:NF-kB:IL6 gene
Takes place in: nucleoplasm
Where:
  p-T235,S321-CEBPB homodimer = complex of 2 p-T235, S321-CEBPB
  p-T235, S321-CEBPB: with O-phospho-L-threonine at 235, O-phospho-L-serine at 321
  NF-kB complex = complex of RELA, NFkB1 p50
  p-T235,S321-CEBPB:NF-kB:IL6 gene = complex of IL6 gene, p-T235,S321-CEBPB homodimer, NF-kB complex
References, PMID: 19805069, 2183031, 2405250, 18555778, 18411265, 20452968, 8617720, 20351173, 8234276
Follows, from another pathway: CEBPB homodimerization (in Senescence-Associated Secretory Phenotype (SASP))
Followed by: step 5

Step 5. Regulation of IL6 transcription
Methylation of the IL6 promoter by EHMT1:EHMT2 (GLP:G9a) histone methyltransferases inhibits IL6 transcription, while Cdh1:APC/C-mediated degradation of EHTM1:EHTM2 downstream of the ATM-TP53-CDKN1A axis stimulates IL6 transcription (Takahashi et al. 2012). Oncogenic RAS signaling stimulates activation of the CEBPB transcription factor (C/EBP-beta) which binds IL6 promoter and stimulates IL6 transcription (Kuilman et al. 2008, Lee et al. 2010). NF kappa B transcription factor is also activated in senescent cells (Chien et al. 2011) through interleukin-1-alpha (IL1A) signaling (Jimi et al. 1996, Hartupee et al. 2008, Orjalo et al. 2009), and it cooperates with CEBPB in the activation of IL6 transcription (Shimizu et al. 1990, Libermann and Baltimore 1990, Matsusaka et al. 1993, Acosta et al. 2008). Autocrine IL6 signaling stimulates CEBPB expression (Kuilman et al. 2008), creating a positive feedback loop. STAT3, activated by IL6 signaling cascade is necessary for CEBPB transcription, but the direct binding of STAT3 to the CEBPB promoter has not been demonstrated (Niehof et al. 2001).
VENTX inhibits transcription of the Interleukin-6 (IL6) gene, thus promoting differentiation of primary monocytes into dendritic cells (Wu et al. 2014). The NFκB complex which competes with VENTX for binding to the IL6 gene promoter (Wu et al. 2014). It is not known whether histone H3K9 dimethylation at the VENTX promoter (Takahashi et al. 2012) is involved in VENTX-mediated transcriptional repression of IL6.
Equation: IL6 gene [nucleoplasm] → IL6 [extracellular region]
Activated by: Cdh1:phospho-APC/C complex [nucleoplasm] | p-T235,S321-CEBPB:NF-kB:IL6 gene [nucleoplasm] (active unit: NF-kB complex, p-T235,S321-CEBPB homodimer)
Inhibitors (-): GLP:G9a [nucleoplasm] | VENTX:IL6 Gene [nucleoplasm] (active unit: VENTX)
Where:
  Cdh1:phospho-APC/C complex = complex of FZR1, phosphorylated anaphase promoting complex (APC/C)
  phosphorylated anaphase promoting complex (APC/C) = complex of UBE2D1, UBE2E1, CDC27, ANAPC7, UBE2S, ANAPC2, ANAPC11, ANAPC15, ANAPC5, CDC23, ANAPC10, ANAPC16, CDC16, Cdc26, ANAPC4, UBE2C, ANAPC1
  GLP:G9a = complex of EHMT2, EHMT1
References, PMID: 21979375, 19805069, 2183031, 22178396, 2405250, 18555778, 20452968, 18555777, 8617720, 8234276, 24706756, 11114305, 18411265, 20351173

Step 6. VENTX binds the TP53 gene promoter
VENTX binds to the promoter of the TP53 (p53) gene (Wu et al. 2011).
Equation: VENTX + TP53 gene → VENTX:TP53 Gene
Takes place in: nucleoplasm
Where:
  VENTX:TP53 Gene = complex of VENTX, TP53 gene
References, PMID: 21325273
Followed by: step 7

Step 7. VENTX stimulates TP53 gene expression
Binding of VENTX to the promoter of the TP53 (p53) gene stimulates TP53 transcription, resulting in cell cycle arrest that depends on the expression of the downstream TP53 target CDKN1A (Wu et al. 2011). VENTX-mediated cell cycle arrest is implicated as an important step in differentiation of human hematopoietic cells (Gao et al. 2012).
Equation: TP53 gene → TP53
Takes place in: nucleoplasm
Activated by: VENTX:TP53 Gene
References, PMID: 21325273, 22791709

Step 8. VENTX disrupts binding of CTNNB1 (beta-catenin) to TCF4 or LEF1
VENTX binds to TCF4/LEF1 transcription factors at the cyclin D1 (CCND1) promoter and disrupts the interaction of beta-catenin (CTNNB1) with TCF4 and/or LEF1 (Gao et al. 2010).
Equation: VENTX + CTNNB1:TCF4,LEF1:CCND1 Gene → VENTX:TCF4,LEF1:CCND1 Gene + CTNNB1
Takes place in: nucleoplasm
Where:
  CTNNB1:TCF4,LEF1:CCND1 Gene = complex of CTNNB1:TCF4,LEF1, CCND1 gene
  CTNNB1:TCF4,LEF1 = complex of TCF4,LEF1, CTNNB1
  TCF4,LEF1 = any of LEF1, TCF7L2
  VENTX:TCF4,LEF1:CCND1 Gene = complex of TCF4,LEF1, CCND1 gene, VENTX
References, PMID: 20028861
Followed by: step 9

Step 9. Expression of CCND1 is stimulated by CTNNB1:TCF4,LEF1 and inhibited by VENTX:TCF4,LEF1
While the complex of beta-catenin (CTNNB1) and TCF4/LEF1 transcription factors stimulates cyclin D1 (CCND1) transcription, binding of VENTX to TCF4 and/or LEF1 results in the inhibition of CCND1 transcription. VENTX is predominantly expressed in hematopoietic cells and its interaction with TCF4/LEF1 is implicated in the inhibition of cellular proliferation induced by WNT signaling (Gao et al. 2010).
Equation: CCND1 gene [nucleoplasm] → CCND1 [cytosol]
Activated by: CTNNB1:TCF4,LEF1:CCND1 Gene [nucleoplasm] (active unit: CTNNB1:TCF4,LEF1)
Inhibitors (-): VENTX:TCF4,LEF1:CCND1 Gene [nucleoplasm] (active unit: TCF4,LEF1, VENTX)
References, PMID: 10318916, 10201372, 20028861
Leads on, in another pathway, to: Formation of CDK4/6:CCND complexes (in Cyclin D associated events in G1)

Step 10. VENTX binds the CSF1R (M-CSF-R) gene promoter
VENTX binds to the homeodomain binding site (HDB) in the promoter of the macrophage colony stimulating factor receptor (M-CSFR, CSF1R) gene (Wu et al. 2011).
Equation: CSF1R Gene + VENTX → VENTX:CSF1R Gene
Takes place in: nucleoplasm
Where:
  VENTX:CSF1R Gene = complex of CSF1R Gene, VENTX
References, PMID: 21670496

Step 11. VENTX stimulates CSF1R (M-CSF-R) expression
Binding of VENTX to the homeobox domain binding (HDB) site in the promoter of the macrophage colony stimulating factor receptor (M-CSFR, CSF1R) gene results in up-regulation of CSF1R transcription. Expression of CSF1R is necessary for differentiation of monocytes into macrophages (Wu et al. 2011).
Equation: CSF1R Gene [nucleoplasm] → CSF1R [plasma membrane]
Activated by: VENTX:CSF1R Gene [nucleoplasm]
References, PMID: 21670496

Step 12. miR-24 binds p16INK4A and p14ARF mRNAs
MicroRNA miR-24 is able to bind both p16INK4A mRNA (Lal et al. 2008) and p14ARF mRNA (To et al. 2012) through their shared 3'UTR. miR-24 inhibits translation of p16INK4A and p14ARF mRNAs, but does not induce mRNA degradation, resulting in expression of high levels of p16INK4A and p14ARF transcripts, while protein levels of p16INK4A and p14ARF are low (Lal et al. 2008, To et al. 2012).
Equation: p16INK4A/p14ARF mRNA + miR-24 Nonendonucleolytic RISC → p16INK4A/p14ARF mRNA: miR-24 Nonendonucleolytic RISC
Takes place in: cytosol
Where:
  p16INK4A/p14ARF mRNA = any of p16INK4A mRNA (CDKN2A), p14ARF mRNA (CDKN2A)
  miR-24 Nonendonucleolytic RISC = complex of TNRC6 (GW182), Argonaute1/3/4: miR-24, MOV10
  TNRC6 (GW182) = any of TNRC6A, TNRC6B, TNRC6C
  Argonaute1/3/4: miR-24 = complex of Nonendonucleolytic Argonaute, miR-24
  Nonendonucleolytic Argonaute = any of AGO1, AGO3, AGO4
  miR-24 = any of MIR24-1, MIR24-2
  p16INK4A/p14ARF mRNA: miR-24 Nonendonucleolytic RISC = complex of p16INK4A/p14ARF mRNA, miR-24 Nonendonucleolytic RISC
References, PMID: 22336108, 18365017
Follows, from another pathway: p-T38-ETS1/p-T72-ETS2 stimulates transcription of p16INK4A mRNA (in Oncogene Induced Senescence); E2F1/E2F2/E2F3 and SP1 stimulate transcription of p14ARF mRNA (in Oncogene Induced Senescence); MAPKAPK2/3-mediated removal of PRC1.4 complex stimulates p14ARF transcription (in Oxidative Stress Induced Senescence); Demethylation of H3K27Me3 by KDM6B stimulates p16INK4A transcription, while binding of PRC1.4 complex to H3K27Me3 represses p16INK4A transcription (in Oxidative Stress Induced Senescence)
Followed by: step 13
Leads on, in another pathway, to: Translation of p14ARF mRNA is inhibited by miR-24 (in Oncogene Induced Senescence)

Step 13. Translation of p16INK4A mRNA is inhibited by miR-24
MicroRNA miR-24 inhibits translation of p16INK4A mRNA without causing mRNA degradation. This results in high p16INK4A transcript level accompanied by low p16INK4A protein level (Lal et al. 2008). p16INK4A acts as the inhibitor of cyclin-dependent kinases CDK4 and CDK6 which phosphorylate and inhibit RB1 protein thereby promoting G1 to S transition and cell cycle progression (Serrano et al. 1993).
Equation: p16INK4A mRNA (CDKN2A) → MTS1 (CDKN2A)
Takes place in: cytosol
Inhibitors (-): p16INK4A/p14ARF mRNA: miR-24 Nonendonucleolytic RISC (active unit: miR-24 Nonendonucleolytic RISC)
References, PMID: 8259215, 18365017
Follows, from another pathway: p-T38-ETS1/p-T72-ETS2 stimulates transcription of p16INK4A mRNA (in Oncogene Induced Senescence); Demethylation of H3K27Me3 by KDM6B stimulates p16INK4A transcription, while binding of PRC1.4 complex to H3K27Me3 represses p16INK4A transcription (in Oxidative Stress Induced Senescence)
Leads on, in another pathway, to: Association of INK4 family proteins with CDK4/6 (in Cyclin D associated events in G1)

Members (41): AGO1, AGO3, AGO4, ANAPC1, ANAPC10, ANAPC11, ANAPC15, ANAPC16, ANAPC2, ANAPC4, ANAPC5, ANAPC7, CCND1, CDC16, CDC23, CDC26, CDC27, CDKN2A, CEBPB, CSF1R, CTNNB1, EHMT1, EHMT2, FZR1, IL6, LEF1, MIR24-1, MIR24-2, MOV10, NFKB1, RELA, TCF7L2, TNRC6A, TNRC6B, TNRC6C, TP53, UBE2C, UBE2D1, UBE2E1, UBE2S, VENTX